Flavonoid biosynthesis in Persea americana (Avocado)

Class: Secondary metabolite biosynthesis

Member: Chalcone synthase, gene CHS, UniProt Q9ZU06, EC 2.3.1.74
  (E)-4-coumaroyl-CoA + 3 malonyl-CoA + 3 H(+) = 2',4,4',6'-tetrahydroxychalcone + 3 CO2 + 4 CoA [RHEA:11128]
